Signaling pathway induced by Dectin-1
Dectin-1: a role in antifungal defense and consequences of genetic polymorphisms in humans. Mohlopheni J. Marakalala, et al. Mamm Genome. 2011 Feb;22(1-2):55-65. PMC3026934, F2

Signaling pathway induced by Dectin-1. Upon ligand binding, Dectin-1 becomes tyrosine-phosphorylated by Src kinases, thereby providing a docking site for Syk which initiates downstream signaling. The downstream signaling is effected by molecules such as CARD9, Bcl10, and MALT1, which lead to NF-κB activation and cytokine production. Dectin-1 can also activate NFAT and noncanonical NF-κB in a CARD9-Bcl10-MALT1-independent manner. Stimulation of Dectin-1 with β-glucans can also induce a second Syk-independent signaling pathway mediated by the serine-threonine kinase Raf-1

Possible Homo sapiens genes, matched automatically to the figure's text: SRC, SYK, CARD9, MALT1, BCL10
Possible Mus musculus genes, matched automatically to the figure's text: Src, Syk, Card9, Malt1, Bcl10
